A KEGG organism pathway
Organism: Homo sapiens (human) (Eukaryotes > Animals > Mammals > Primates)

Interactions and regulation:
* Calcium cation binds GUCA1A/GUCA1B/GUCA1C.
* GUCA1A/GUCA1B/GUCA1C inhibits GUCY2F/GUCY2D.
* GUCY2F/GUCY2D activates 3',5'-Cyclic GMP.
* RCVRN inhibits GRK7/GRK1.
* RCVRN binds Calcium cation.
* Calcium cation binds CALML6 group (CALML6, CALML5, CALM1, CALM2, CALM3, CALML3, CALML4).
* CALML6 group inhibits CNGB1/CNGA1.
* 3',5'-Cyclic GMP binds CNGB1/CNGA1.
* RCVRN dissociates from Calcium cation.
* GRK7/GRK1 inhibits RHO by phosphorylation.
* RHO activates GNAT1 group (GNAT1, GNAT2, GNB1, GNGT1).
* GNAT1 group activates PDE6A/PDE6G/PDE6B.
* SAG inhibits RHO.
* RGS9 inhibits GNAT1 group.
* Magnesium cation binds GUCA1A/GUCA1B/GUCA1C.
* GUCA1A/GUCA1B/GUCA1C activates GUCY2F/GUCY2D.
* RHO binds 11-cis-Retinal.
* Retinal binds RHO.
* 3',5'-Cyclic GMP dissociates from CNGB1/CNGA1.

Genes:
* GUCA1ANB-GUCA1A (118142757): GUCA1ANB-GUCA1A readthrough [K08328]
* CNGB1 (1258): cyclic nucleotide gated channel subunit beta 1 [K04952]
* CNGA1 (1259): cyclic nucleotide gated channel subunit alpha 1 [K04948]
* GRK7 (131890): G protein-coupled receptor kinase 7 [K00909; EC 2.7.11.14]
* CALML6 (163688): calmodulin like 6 [K02183]
* GNAT1 (2779): G protein subunit alpha transducin 1 [K04631]
* GNAT2 (2780): G protein subunit alpha transducin 2 [K04631]
* GNB1 (2782): G protein subunit beta 1 [K04536]
* GNGT1 (2792): G protein subunit gamma transducin 1 [K04548]
* GUCA1A (2978): guanylate cyclase activator 1A [K08328]
* GUCA1B (2979): guanylate cyclase activator 1B [K08328]
* GUCY2F (2986): guanylate cyclase 2F, retinal [K12321, K12322; EC 4.6.1.2, 4.6.1.2]
* GUCY2D (3000): guanylate cyclase 2D, retinal [K12321; EC 4.6.1.2]
* PDE6A (5145): phosphodiesterase 6A [K08718; EC 3.1.4.35]
* PDE6G (5148): phosphodiesterase 6G [K13759]
* PDE6B (5158): phosphodiesterase 6B [K13756; EC 3.1.4.35]
* CALML5 (51806): calmodulin like 5 [K02183]
* RCVRN (5957): recoverin [K13764]
* RHO (6010): rhodopsin [K04250]
* GRK1 (6011): G protein-coupled receptor kinase 1 [K00909; EC 2.7.11.14]
* SAG (6295): S-antigen visual arrestin [K19627]
* CALM1 (801): calmodulin 1 [K02183]
* CALM2 (805): calmodulin 2 [K02183]
* CALM3 (808): calmodulin 3 [K02183]
* CALML3 (810): calmodulin like 3 [K02183]
* RGS9 (8787): regulator of G protein signaling 9 [K13765]
* CALML4 (91860): calmodulin like 4 [K02183]
* SLC24A1 (9187): solute carrier family 24 member 1 [K13749]
* GUCA1C (9626): guanylate cyclase activator 1C [K08328]

Compounds on the reference map, across all species:
Calcium cation; GMP; Potassium cation; Magnesium cation; Retinal; 3',5'-Cyclic GMP; Sodium cation; 11-cis-Retinal

The pathway described above: Phototransduction - Homo sapiens (human)
KEGG pathway hsa04744
Class: Organismal Systems > Sensory system

Phototransduction is a biochemical process by which the photoreceptor cells generate electrical signals in response to captured photons. The vertebrate cascade starts with the absorption of photons by the photoreceptive pigments, the rhodopsins, which consist of a membrane embedded chromophore, 11-cis-retinal, and a G-protein-coupled receptor, opsin. The photon isomerizes 11-cis-retinal to all-trans-retinal which induces a structural change that activates the opsin. This triggers hydrolysis of cGMP by activating a transducinphosphodiesterase 6 (PDE6) cascade, which results in closure of the cGMP-gated cation channels (CNG) in the plasma membrane and membrane hyperpolarization. The hyperpolarization of the membrane potential of the photoreceptor cell modulates the release of neurotransmitters to downstream cells. Recovery from light involves the deactivation of the light- activated intermediates: photolyzed rhodopsin is phosphorylated by rhodopsin kinase (RK) and subsequently capped off by arrestin; GTP-binding transducin alpha subunit deactivates through a process that is stimulated by RGS9.

Related pathways:
* Retinol metabolism

References:
* Yau KW and Hardie RC. Phototransduction motifs and variations. Cell 139:246-64 (2009) doi:10.1016/j.cell.2009.09.029
* Koch KW et al. Photoreceptor specific guanylate cyclases in vertebrate phototransduction. Mol Cell Biochem 230:97-106 (2002)
* Jindrova H. Vertebrate phototransduction: activation, recovery, and adaptation. Physiol Res 47:155-68 (1998) PMID:9803480
* Ebrey T and Koutalos Y. Vertebrate photoreceptors. Prog Retin Eye Res 20:49-94 (2001) doi:10.1016/S1350-9462(00)00014-8
* Pepe IM. Recent advances in our understanding of rhodopsin and phototransduction. Prog Retin Eye Res 20:733-59 (2001) doi:10.1016/S1350-9462(01)00013-1
* Kramer RH and Molokanova E. Modulation of cyclic-nucleotide-gated channels and regulation of vertebrate phototransduction. J Exp Biol 204:2921-31 (2001)
* Larhammar D et al. Evolution of vertebrate rod and cone phototransduction genes. Philos Trans R Soc Lond B Biol Sci 364:2867-80 (2009) doi:10.1098/rstb.2009.0077
* Dizhoor AM et al. Mg2+/Ca2+ cation binding cycle of guanylyl cyclase activating proteins (GCAPs): role in regulation of photoreceptor guanylyl cyclase. Mol Cell Biochem 334:117-24 (2010) doi:10.1007/s11010-009-0328-6
* Krizaj D and Copenhagen DR. Calcium regulation in photoreceptors. Front Biosci 7:d2023-44 (2002)
* Shichida Y and Imai H. Visual pigment: G-protein-coupled receptor for light signals. Cell Mol Life Sci 54:1299-315 (1998) PMID:9893707
* Pugh EN Jr et al. Photoreceptor guanylate cyclases: a review. Biosci Rep 17:429-73 (1997) PMID:9419388
* Luo DG et al. How vision begins: an odyssey. Proc Natl Acad Sci U S A 105:9855-62 (2008) doi:10.1073/pnas.0708405105
* Peshenko IV and Dizhoor AM. Activation and inhibition of photoreceptor guanylyl cyclase by guanylyl cyclase activating protein 1 (GCAP-1): the functional role of Mg2+/Ca2+ exchange in EF-hand domains. J Biol Chem 282:21645-52 (2007) doi:10.1074/jbc.M702368200
* Ridge KD et al. Phototransduction: crystal clear. Trends Biochem Sci 28:479-87 (2003) doi:10.1016/S0968-0004(03)00172-5
